Reaction: [Protein]-L-serine <=> [Protein]-dehydroalanine + H2O
KEGG reaction R13366

[Equation]
[Protein]-L-serine <=> [Protein]-dehydroalanine + H2O

[Compounds]
- H2O (C00001, H2O)
- [Protein]-L-serine (C02189, C4H6N2O3R2)
- [Protein]-dehydroalanine (C21861, C4H4N2O2R2)

[Enzymes]
- lanthipeptide synthase (EC 3.13.2.4)

[Comment]
- the first step of two-step reaction (see R13365, R13366+R13367)
